CA9-MYCBPAP complex
Homo sapiens, CORUM

AMAP1 associated with the CAIX protein complex, and they colocalized at the plasma membrane and tubulovesicular structures. AMAP1 knockdown reduced total/surface CAIX, induced its lysosomal accumulation and degradation, and affected intracellular/extracellular pH-Analyzing the physical and functional cooperation between CAIX and AMAP1, the authors were focused on the trafficking to the plasma membrane.(PMID:34742153).

Synonyms: AMAP1-CAIX complex
Functions: endocytic recycling
Cell line: MDA-MB-231 cells
Purification: coimmunoprecipitation
Reference: PMID 34742153

Subunits (2):
- MYCBPAP (MYCBP associated protein): MYCBP-associated protein
- CA9 (carbonic anhydrase 9): Carbonic anhydrase 9
